EYA3 (Homo sapiens): relations recorded in Comparative Toxicogenomics Database
This database curates links between chemicals and genes. Its gene-to-gene pairs are inferred by rule, often only because both genes are linked to the same chemical, so the cited papers may not show a direct effect.

EYA3 has its expression controlled by INS [PMID 28628672]; NOG [PMID 27188386].
EYA3 has its state changed by OGA.
EYA3 is affected by 3-isobutyl-1-methyl-7H-xanthine [PMID 28628672]; Arsenic [PMID 25304211]; FR900359 [PMID 37730182]; Lactic Acid [PMID 30851411]; Zinc deficiency [PMID 18356318]; benzbromarone [PMID 22545090]; bisphenol A [PMID 28628672, 36232920]; bisphenol F [PMID 31601247]; copper(II) sulfate [PMID 19549813]; cyclosporin A [PMID 25562108]; dexamethasone [PMID 28628672]; dorsomorphin [PMID 27188386]; doxorubicin [PMID 29803840]; enzyme inhibitor [PMID 23301498]; fulvestrant [PMID 31601247]; indometacin [PMID 28628672]; methyl methanesulfonate [PMID 23649840]; paracetamol [PMID 22230336]; phenylmercury acetate [PMID 27188386]; sodium arsenite [PMID 28589171, 30528433]; theophylline [PMID 18951874]; trichostatin A [PMID 24935251]; valproic acid [PMID 24935251].